Automatic matches of the figure's words to Homo sapiens gene names (unchecked): TRH

Caption: D2 is expressed in skeletal muscle and is involved in muscle differentiation and regeneration. T4 and T3 reach the myoplasm by MCT8/10-mediated transport []. T4-to-T3 activation is mediated by the type 2 deiodinase (D2), whereby T3 acts by binding to nuclear thyroid hormone receptors (TRs) and activates the expression of key muscle proteins, such as myosin heavy chain (MHC) and sarco/endoplasmic reticulum Ca2+-ATPase (SERCA). Muscle D2 is subject to regulation by (i) bile acids via the TGR5–cAMP pathway, and (ii) via adrenergic stimulation []. In addition, D2-generated T3 could reach the blood stream via the iodothyronine transporters and contribute to serum T3 supplies. After muscle injury, muscle precursor cells (here represented by satellite cells – SC) are activated and D2 expression and D2-dependent T3 production are upregulated locally, driving differentiation and complete skeletal muscle regeneration via T3-dependent expression of MyoD, a master myogenic regulatory factor. In the figure: SR, sarcoplasmic reticulum and TGR5, G protein-coupled bile acid receptor 1 (GPBAR1).
Paper: Role of the type 2 iodothyronine deiodinase (D2) in the control of thyroid hormone signaling. Rafael Arrojo Drigo, et al. Biochim Biophys Acta. ;1830(7):3956-3964. PMC4979226, F2
Pathway figure: D2 is expressed in skeletal muscle and is involved in muscle differentiation and regeneration
